# hsa-miR-213;hsa-miR-181a*
Organism: Homo sapiens
Identifier: MIMAT0000270

Regulation collected from pathway and interaction resources:
EMX2 (Homeobox protein EMX2) induces transcription of hsa-miR-213;hsa-miR-181a* [TransmiR; PMID 25635127]
ESR1 (Estrogen receptor) represses transcription of hsa-miR-213;hsa-miR-181a* [TransmiR; PMID 19826037]
HDAC3 (Histone deacetylase 3) represses transcription of hsa-miR-213;hsa-miR-181a* [TransmiR; PMID 26580398]
HIF1A (Hypoxia-inducible factor 1-alpha) induces transcription of hsa-miR-213;hsa-miR-181a* [TransmiR; PMID 23712003]
MYCN (N-myc proto-oncogene protein) induces transcription of hsa-miR-213;hsa-miR-181a* [TransmiR; PMID 27167114]
TNF (Tumor necrosis factor) represses transcription of hsa-miR-213;hsa-miR-181a* [TransmiR; PMID 24954507]
TWIST1 (Twist-related protein 1) induces transcription of hsa-miR-213;hsa-miR-181a* [TransmiR; PMID 21352471]